# (-)-Hygroline
KEGG compound C10152

## Properties
Formula: C8H17NO
Exact mass: 143.1310
Mol weight: 143.23

## Classification
Phytochemical compounds > Alkaloids > Alkaloids derived from ornithine > Pyrrolidine alkaloids

## Cross-references
CAS: 496-47-9
PubChem: 12338
KNApSAcK: C00002047
NIKKAJI: J679.788A
